EC 2.7.7.19: polynucleotide adenylyltransferase (BRENDA) (part 1 of 5)
Reaction: ATP + RNAn = diphosphate + RNAn+1
Class: Transferases > Transferring phosphorus-containing groups > Nucleotidyltransferases
Synonyms: AAS, adenosine triphosphate:ribonucleic acid adenylyltransferase, AMP polynucleotidylexotransferase, ATP-polynucleotide adenylyltransferase, ATP:polynucleotidylexotransferase, CC-adding enzyme, Cid1, Cid14, germline development 2, GLD-2, GLD2, GLD4, Hs2, MTPAP, neo-PAP, non-canonical poly(A) RNA polymerase PAPD7, NTP polymerase, nuclear poly(A) polymerase 1, nuclear speckle targeted PIPKIalpha regulated-poly(A) polymerase, nucleotidyltransferase, polyadenylate, PAP, PAP I, Pap II, PAP1, Pap1p, PAPalpha, PAPbeta, PapD1, PapD5, PAPD7, PAPgamma, PAPOLA, PAPOLG, PAPS1, PAPS4, PcnB, pcnB2, pcnB2 aq_2158, poly A polymerase, poly(A) hydrolase, poly(A) polymerase, poly(A) polymerase gamma, poly(A) polymerase I, poly(A) polymerase II, poly(A) RNA polymerase protein 1, poly(A) synthetase, poly(A)-polymerase, poly(A)polymerase I, polyA polymerase, polyadenylate nucleotidyltransferase, polyadenylate polymerase, polyadenylate synthetase, polyadenylic acid polymerase, polyadenylic polymerase, RNA adenylating enzyme, RNA formation factors, PF1, Star-PAP, Tb927.3.3160, Tb927.7.3780, terminal riboadenylate transferase, Tpap, Trf5, Trf5p, VP55, Wisp, yPAP, ZCCHC6

Protein in Homo sapiens: HeLa infected with vaccinia virus; 2 forms of enzyme: Mn2+-activated, Mg2+-activated [Edmonds 1982]; HeLa infected with vaccinia virus; 2 forms: 1. nuclear enzyme, stimulated by Mn2+ and Mg2+, 2. cytoplasmic, dependent on Mn2+ [Nevins 1977]; HeLa cells; 2 forms from nuclear fraction: NE PAP I and II, one form from cytoplasmic fraction: S100 PAP [Ryner 1989]; HeLa cells [Takagaki 1988, Christofori 1989]; studied in [Blakesley 1975, Brakel 1974, Kyriakopoulou 1996, Thomadaki 2005, Nagaike 2005, Slomovic 2008, Thuresson 2007, Rissland 2007, Muniz 2015, Li 2017]; primary breast cancer [Scorilas 2000]; PAPOLG (Q9BWT3) [Topalian 2001, Yang 2014]; MTPAP (Q9NVV4) [Tomecki 2004, Bai 2011, Fiedler 2015, Furuya 2018]; PAP activity is attributed to the protein GLD2 [Rouhana 2005]; TENT2 (Q6PIY7) [Burns 2011]; TENT4B (Q8NDF8) [Rammelt 2011, Shin 2017, Newie 2016]; TENT4A (Q5XG87) [Ogami 2013]; PAPOLA (P51003), PAPOLG (Q9BWT3) [Bresson 2013]; TUT1 (Q9H6E5) [Yu 2017]; TENT5C (Q5VWP2) [Mroczek 2017]; TENT5C (Q5VWP2), TENT5D (Q8NEK8), TENT5B (Q96A09), TENT5A (Q96IP4) [Kuchta 2016]; TENT5B (Q96A09) [Hu 2020]
Reaction and mechanism in Homo sapiens: ATP + RNAn = diphosphate + RNAn+3'-A (mechanism) [Edmonds 1982]
Natural substrates and products in Homo sapiens: ATP + RNA -> ? (overview of biological function) [Edmonds 1982]; ATP + RNA -> ? (the enzymatic machinery that catalyzes formation of 3'-ends of polyadenylated mRNAs consists of two distinct factors: a poly(A) polymerase and a cleavage/specificity factor required for the correct cleavage at the poly(A) site of pre-mRNA) [Takagaki 1988, Christofori 1989]; ATP + RNA -> ? (involved in the 3'-end processing of mRNA) [Christofori 1989]; the enzyme is responsible for the synthesis of the poly(A) tail at the 3'-end of eukaryotic mRNA [Thuresson 2007]; ATP + RNA -> diphosphate + RNA(A)n [Rissland 2007]; ATP + RNAn -> diphosphate + RNAn+1 [Yu 2017, Furuya 2018, Mroczek 2017, Kuchta 2016, Shin 2017, Li 2017, Hu 2020, Newie 2016]; ATP + miR-21-5p; comment, then products: enzyme isoform PAPD5 adenylates the 3'-end of miR-21-5p, marking it for 3'-to-5'-trimming by the poly(A) specific ribonuclease PARN (not stated) [Newie 2016]
Substrates and products in Homo sapiens: ATP + RNA -> diphosphate + RNA(A)n (highly specific for ATP) [Edmonds 1982]; ATP + RNA -> diphosphate + RNA(A)n (Mg2+-activated enzyme from calf thymus or HeLa cells prefers either longer poly(A) or RNAs rather than shorter oligomers of AMP) [Edmonds 1982]; ATP + RNA -> diphosphate + RNA(A)n (Mn2+-activated enzymes are indifferent to primer length) [Edmonds 1982]; ATP + RNA -> diphosphate + RNA(A)n (primer required) [Edmonds 1982, Nevins 1977, Ryner 1989, Takagaki 1988, Christofori 1989, Blakesley 1975, Brakel 1974]; ATP + RNA -> diphosphate + RNA(A)n (no specificity for the 3'-terminal nucleotides) [Edmonds 1982]; ATP + RNA -> diphosphate + RNA(A)n (other nucleotides polymerized at less than 1% of the ATP rate) [Edmonds 1982]; ATP + RNA -> diphosphate + RNA(A)n (Mg2+-activated calf thymus enzyme uses poly(A), tRNA, small RNA fragments from calf thymus RNA well, but HeLa 18 and 28S rRNA and MS-1 RNA poorly if at all) [Edmonds 1982]; ATP + RNA -> diphosphate + RNA(A)n (rather low specificity for primer) [Edmonds 1982]; overview on substrates and primers [Edmonds 1982]; ATP + RNA -> diphosphate + RNA(A)n (human nuclear enzyme and Vaccinia virus enzyme are able to use both RNA and oligo(A) as primer, human cytoplasmic enzyme is able to use RNA but not oligo(A)) [Nevins 1977]; ATP + RNA -> diphosphate + RNA(A)n (enzyme also has cleavage activity) [Christofori 1989]; ATP + RNA <=> diphosphate + RNA(A)n (highly specific for ATP) [Topalian 2001]; ATP + RNAn -> diphosphate + RNAn+1 [Nagaike 2005, Rouhana 2005, Newie 2016]; ATP + RNA -> diphosphate + RNA(A)n [Slomovic 2008, Thuresson 2007]; ATP + RNA -> diphosphate + RNA(A)n (Hs2 complexes have very little PAP activity, Hs2 also displays efficient poly(U) polymerase activity) [Rissland 2007]; UTP + RNA -> diphosphate + RNA(U)n (recombinant Cid1 shows a preference for UTP over ATP, the poly(U) polymerase activity of recombinant Cid1 out-competes its PAP activity under physiologically relevant conditions) [Rissland 2007]; isoform PapD1 can utilize all four nucleotides as substrates, although it is more active with ATP or UTP. the lowest activity is observed with GTP [Bai 2011]; (A)15 + n ATP in the presence of ATP, the incorporation of several nucleotides into the RNA substrate is observed; products: (A)15+n + n diphosphate [Rammelt 2011]; ATP + 3' untranslated region of mRNA -> diphosphate + [Rammelt 2011]; ATP + oligo(A)n -> diphosphate + oligo(A)n+1 [Rammelt 2011]; ATP + oligo(U)n -> diphosphate + [Rammelt 2011]
Substrates and products in Homo sapiens: ATP + rRNA -> diphosphate + [Rammelt 2011]; ATP + yeast tRNAiMet in vitro-synthesized yeast tRNAiMet, but not the native tRNA is substrate; products: diphosphate + [Rammelt 2011]; isoform PapD5 catalyzes the polyadenylation of different types of RNA substrates in vitro. PAPD5 is active without a protein cofactor. The C terminus of PpaD5 contains a stretch of basic amino acids that is involved in binding the RNA substrate. Incorporation of UTP, GTP, CTP is low and limited to single residues, showing a strong preference of isoform PAPD5 for ATP. No substrates: dNTPs; products: (not stated) [Rammelt 2011]; ATP + RNA primer -> diphosphate + RNA primer-A (product: isoform PAPD7 displays strong nucleotidyl transferase activity) [Ogami 2013]; ATP + oligo(A)15 -> diphosphate + oligo(A)16 [Mroczek 2017]; ATP + GLUT1 mRNA poly(A) tail -> ? [Shin 2017]; ATP + RNA (A)15 -> diphosphate + RNA(A)16 [Hu 2020]; ATP + miR-21-5p enzyme isoform PAPD5 adenylates the 3'-end of miR-21-5p, marking it for 3'-to-5'-trimming by the poly(A) specific ribonuclease PARN; products: (not stated) [Newie 2016]
Cofactors in Homo sapiens: interaction with Xenopus CPEB in vitro [Rouhana 2005]
Metals and ions in Homo sapiens: Mg2+ (divalent cation requirement may be fulfilled by Mn2+, Mg2+ or a combination of the two depending on the source of the enzyme) [Edmonds 1982]; Mn2+ (divalent cation requirement may be fulfilled by Mn2+, Mg2+ or a combination of the two depending on the source of the enzyme) [Edmonds 1982]; overview: ion requirements, poly(A) polymerases purified from different sources, and in some cases even from the same source, respond differently to the presence of Mg2+ and Mn2+ [Edmonds 1982]; Mg2+ (HeLa cells contain one enzyme form that is stimulated by Mn2+ and also by Mg2+, and a second one that is absolutely dependent on the presence of Mg2+) [Nevins 1977]; Mn2+ (HeLa cells contain one enzyme form that is stimulated by Mn2+ and also by Mg2+, and a second one that is absolutely dependent on the presence of Mg2+) [Nevins 1977]; Mg2+ (NE PAP I (isoenzyme from cytoplasmic fraction) and S100 PAP (isoenzyme from nuclear fraction): higher activity in presence of Mn2+ than in presence of Mg2+, NE PAP II: approximately equal levels in presence of Mn2+ and Mg2+) [Ryner 1989]; Mn2+ (NE PAP I (isoenzyme from nuclear fraction) and S100 PAP (isoenzyme from cytoplasmic fraction): higher activity in presence of Mn2+ than in presence of Mg2+, NE PAP II: approximately equal levels in presence of Mn2+ and Mg2+) [Ryner 1989]; Mg2+ (in presence of Mg2+ and a specificity factor required for correct cleavage at the poly(A) site of pre-mRNA) [Christofori 1989]; Mn2+ (nonspecific adenylation of RNA in presence of Mn2+) [Christofori 1989]; Mg2+ [Blakesley 1975]; Mn2+ [Blakesley 1975]; Mg2+ (optimal concentration: 5 mM) [Brakel 1974]; Mg2+ (Mg2+ or Mn2+ required) [Brakel 1974]; Mn2+ (Mn2+ or Mg2+ required) [Brakel 1974]; Mn2+ (optimal concentration: 2 mM) [Brakel 1974]; Mg2+ (Mg2+ ions can release the inhibition of PAPgamma by aminoglycosides) [Thuresson 2007]; Mg2+ (or Mn2+, required) [Bai 2011]; Mn2+ (or Mg2+, required) [Bai 2011]; Mg2+ (0.5 mM used in assay conditions) [Mroczek 2017]; Mn2+ (0.5 mM used in assay conditions) [Mroczek 2017]; Mg2+ (4 mM used in assay conditions. When Mg2+ is replaced by Mn2+, the protein becomes more potent in catalyzing polyadenylation) [Hu 2020]; Mn2+ (4 mM used in assay conditions) [Hu 2020]
Activators (+) in Homo sapiens: Poly(U) (stimulates) [Brakel 1974]
Inhibitors (-) in Homo sapiens: 2'-dATP [Edmonds 1982]; 3'-dATP [Edmonds 1982, Blakesley 1975]; CTP [Edmonds 1982]; diphosphate (noncompetitive to ATP and primer) [Edmonds 1982]; GTP [Edmonds 1982]; K+ (above 50 mM; KCl) [Edmonds 1982]; overview [Edmonds 1982]; Na+ (above 50 mM; NaCl) [Edmonds 1982]; polyamines [Edmonds 1982]; Proflavine (only at very high levels) [Edmonds 1982]; rifamycin AF/013 (O-n-octyloxime of 3-formylrifamycin SV) [Edmonds 1982]; UTP [Edmonds 1982]; diphosphate [Blakesley 1975]; Poly(dT) [Brakel 1974]; 5-epi-sisomycin (pH-dependent inhibition, non-competitive inhibitor for ATP) [Thuresson 2007]; hygromycin B (pH-dependent inhibition) [Thuresson 2007]; kanamycin A (pH-dependent inhibition) [Thuresson 2007]; kanamycin B (pH-dependent inhibition) [Thuresson 2007]; lividomycin A (pH-dependent inhibition) [Thuresson 2007]; not inhibited by neamine [Thuresson 2007]; neomycin B (an increase in pH releases the neomycin B inhibitory effect on PAPgamma) [Thuresson 2007]; paromomycin (pH-dependent inhibition) [Thuresson 2007]; ribostamycin (pH-dependent inhibition) [Thuresson 2007]; sisomicin (pH-dependent inhibition, non-competitive inhibitor for ATP) [Thuresson 2007]; tobramycin (pH-dependent inhibition) [Thuresson 2007]
Specific activity in Homo sapiens: 3175 µmol/min/mg (37°C, pH 8.3) [Kyriakopoulou 1996]
Function in Homo sapiens: physiological function (depletion of isoform Gld2 promotes rather than inhibits p53 mRNA polyadenylation/translation, induces premature senescence and enhances the stability of cytoplasmic polyadenylation element binding protein CPEB mRNA. TheCPEB 3' untranslated region contains two miR-122 binding sites, which when deleted, elevate mRNA translation. miR-122 is present in primary fibroblasts and destabilizes by Gld2 depletion) [Burns 2011]; physiological function (isoform GLD4 regulates p53 polyadenylation/translation in a cytoplasmic polyadenylation element binding protein CPEB dependent manner) [Burns 2011]; physiological function (a terminal poly(A) tail is important for a subset of intron excision events that follow cleavage and polyadenylation. In these cases, splicing is promoted by the nuclear poly(A) binding protein, PABPN1, and poly(A) polymerase, PAP. Poly(A) polymerase is needed for efficient splicing. Inefficient polyadenylation is associated with impaired recruitment of splicing factors to affected introns, which are consequently degraded by the exosome) [Muniz 2015]; physiological function (processing of the common precursor releases an incomplete tRNATyr lacking the 3'-adenosine which has to be added before addition of the CCA end and subsequent aminoacylation. Mitochondrial poly(A) polymerase mtPAP is responsible for this A addition. Complete repair can be reconstituted in vitro with three enzymes: mtPAP frequently adds more than one A to the 3'-end of the truncated tRNA, and either the mitochondrial deadenylase PDE12 or the endonuclease RNase Z trims the oligo(A) tail to a single A before CCA addition) [Fiedler 2015]; physiological function (inactivation of PAP-dependent hyperadenylation in cells leads to the upregulation of various ncRNAs, including snoRNA host genes, primary miRNA transcripts, and promoter upstream antisense RNAs. mRNAs with retained introns are susceptible to PABPN1 and PAPalpha/gamma-mediated decay. Transcripts are targeted for degradation due to inefficient export, a consequence of reduced intron number or incomplete splicing. A genetically-encoded poly(A) tail is sufficient to drive decay. Treatment with transcription inhibitors uncouples polyadenylation from decay, leading to runaway hyperadenylation of nuclear decay targets) [Bresson 2013]; physiological function (ectopic enzyme expression inhibits proliferation as well as colony-forming ability of breast cancer cells. By regulating the expression of BCL2-interacting killer, the enzyme induces apoptosis of breast cancer cells through the mitochondrial pathway) [Yu 2017]
Function in Homo sapiens: malfunction (enzyme knockdown reduces mitophagosome formation) [Furuya 2018]; physiological function (autophagy receptor NDP52 and the enzyme form an autophagy receptor complex, which enhances autophagic elimination of damaged mitochondria) [Furuya 2018]; physiological function (the enzyme acts as an onco-suppressor with the specificity for B-lymphocyte lineage from which multiple myeloma originates. The enzyme controls survival and proliferation of multiple myeloma cells) [Mroczek 2017]; physiological function (the enzyme regulates gene expression and probably plays a critical role during cell differentiation. Isoform FAM46C is a causal driver of multiple myeloma) [Kuchta 2016]; physiological function (the enzyme regulates gene expression and probably plays a critical role during cell differentiation. The enzyme gene may be involved in the development of major malignancies including lung, colorectal, hepatocellular, head and neck, urothelial, endometrial and renal papillary carcinomas and melanoma) [Kuchta 2016]; malfunction (enzyme depletion not only reduces GLUT1 poly(A) tail length, but also GLUT1 protein. Enzyme depletion impairs glucose deprivation-induced GLUT1 up-regulation) [Shin 2017]; physiological function (enzyme-mediated translational control of GLUT1 mRNA is dependent of an RNA binding protein, CPEB1, and its binding elements in the 3_UTR. Through regulating GLUT1 level, the enzyme affects glucose uptake into cells and lactate levels. The enzyme affects glucose-dependent cellular phenotypes such as migration and invasion in glioblastoma cells) [Shin 2017]; metabolism (nuclear enzyme isoforms regulate transcript abundance genome-wide. Isoform Star-PAP-specific polyadenylation site usage regulates the expression of the eukaryotic translation initiation factor EIF4A1, the tumor suppressor gene PTEN and the long non-coding RNANEAT1. Isoform Star-PAP-mediated alternative polyadenylation of PTEN is essential for DNA damage-induced increase of PTEN protein levels) [Li 2017]; malfunction (enzyme knock-out is lethal. Knock-down of enzyme induces apoptosis and restricts protein synthesis) [Hu 2020]; physiological function (the enzyme is indispensable for the viability of human embryonic stem cells) [Hu 2020]; metabolism the enzyme is involved in non-templated 3'-adenylation of miRNAs [Newie 2016]
Expression in Homo sapiens: down-regulated (the enzyme is downregulated in breast cancer) [Yu 2017]; up-regulated (the enzyme is highly expressed in human pre-implantation embryos and pluripotent stem cells) [Hu 2020]; the mature miRNA miR-4728-3p downregulates isoform PAPD5 (down-regulated) [Newie 2016]
Localisation in Homo sapiens: cytoplasm (infected cytoplasm of HeLa cells) [Edmonds 1982, Nevins 1977]; nucleus [Edmonds 1982, Nevins 1977, Christofori 1989, Topalian 2001, Slomovic 2008, Rammelt 2011, Kuchta 2016, Li 2017, Hu 2020]; cytoplasm (2 forms from nuclear fraction: NE PAPs I and II, one form from cytoplasmic fraction: S100 PAP) [Ryner 1989]; nucleus (2 forms from nuclear fraction: NE PAPs I and II, one form from cytoplasmic fraction: S100 PAP) [Ryner 1989]; soluble [Scorilas 2000, Kyriakopoulou 1996]; mitochondrion [Nagaike 2005, Tomecki 2004, Slomovic 2008, Fiedler 2015, Furuya 2018]; cytoplasm [Slomovic 2008, Rissland 2007, Kuchta 2016, Shin 2017, Hu 2020]; cytoplasm (weak staining in the cytoplasm) [Ogami 2013]; nucleus (mainly localizes to the nucleus, but is excluded from the nucleolus) [Ogami 2013]; cytosol [Mroczek 2017]
Source tissue in Homo sapiens: HeLa cell [Edmonds 1982, Nevins 1977, Ryner 1989, Takagaki 1988, Christofori 1989, Thomadaki 2005, Nagaike 2005, Tomecki 2004, Rammelt 2011, Furuya 2018]; thymus [Edmonds 1982, Kyriakopoulou 1996]; HeLa cell (infected with vaccinia virus) [Brakel 1974]; melanoma cell line [Topalian 2001]; MCF-7 cell [Thomadaki 2005, Yu 2017]; brain [Rouhana 2005]; fibroblast (primary foreskin fibroblasts) [Burns 2011]; HEK-293A cell [Fiedler 2015]; breast cancer cell [Yu 2017, Newie 2016]; BT-20 cell [Yu 2017]; HCC-1937 cell [Yu 2017]; MCF-10A cell [Yu 2017]; MCF-12A cell [Yu 2017]; MDA-MB-231 cell [Yu 2017]; MDA-MB-468 cell [Yu 2017]; SK-BR-3 cell [Yu 2017, Newie 2016]; SUM-159PT cell [Yu 2017]; HL-60 cell [Mroczek 2017]; myeloma cell [Mroczek 2017]; NCI-H929 cell [Mroczek 2017]; RPMI-8226 cell [Mroczek 2017]; SK-MM-1 cell [Mroczek 2017]; glioblastoma cell [Shin 2017]; U-87MG cell [Shin 2017]; HEK-293 cell [Li 2017]; embryo [Hu 2020]; embryonic stem cell [Hu 2020]; BT-474 cell [Newie 2016]
Post-translational modification in Homo sapiens: no phosphoprotein [Topalian 2001]
Variants in Homo sapiens: hmtPAP knockdown mutant cells show decreased steady state levels of mtDNA-encoded proteins as well as deficient mitochondrial activities such as oxygen consumption rate [Nagaike 2005]; D325A (mutation of one of the conserved Asp residues in the active site, complete loss of activity. The mutant protein gives better quality crystals than the wild-type enzyme) [Bai 2011]; H259A/K260A/I261A (mutation in beta-arm, mutant remains dimeric) [Bai 2011]; H259A/K260A/I261A/H294A/F295A/P297A (mutations simultaneously disrupt both areas of contact in the dimer interface, mutant is a stable monomer in solution, complete loss of activity) [Bai 2011]; H294A/F295A/P297A (mutation in helix alphaE, mutant exists in a monomer-dimer equilibrium) [Bai 2011]; Y221A/F222A (mutation in helix alphaB, mutant exists in a monomer-dimer equilibrium) [Bai 2011]; K560E mutation in the C-terminal basic motif. About 20% of wild-type activity [Rammelt 2011]; deletion variant of the C-terminal part lacking amino acids 369-551. Whereas the C terminus binds to RNA, the deletion variant shows no shift of the RNA in EMSA experiments [Rammelt 2011]; D90A/D92A (catalytically inactive) [Mroczek 2017]; D124A (the mutant shows strongly reduced activity compared to the wild type enzyme) [Hu 2020]; D126A (the mutant shows strongly reduced activity compared to the wild type enzyme) [Hu 2020]; E200A (the mutant shows strongly reduced activity compared to the wild type enzyme) [Hu 2020]; G107A (the mutant shows strongly reduced activity compared to the wild type enzyme) [Hu 2020]; S108A (the mutant shows strongly reduced activity compared to the wild type enzyme) [Hu 2020]
Subunits in Homo sapiens: x * 50000, Mg2+-activated, denaturing gel electrophoresis [Edmonds 1982]; x * 75000, Mn2+-activated, denaturing gel electrophoresis [Edmonds 1982]; monomer [Edmonds 1982]; monomer (1 * 75000, cytoplasmic, Mn2+-dependent enzyme, SDS-PAGE) [Nevins 1977]; monomer (1 * 50000, nuclear Mn2+- and Mg2+-activated enzyme, SDS-PAGE) [Nevins 1977]; x * 80000, SDS-PAGE [Kyriakopoulou 1996]; x * 83000, SDS-PAGE, x * 82800, deduced from gene sequence [Topalian 2001]; dimerization is required for the catalytic activity of isoform PAPD1 [Bai 2011]; x * 94000, SDS-PAGE [Ogami 2013]; x * 90000, SDS-PAGE [Yu 2017]; x * about 60000, SDS-PAGE [Furuya 2018]; x * about 60000, His-Sumo-tagged enzyme, SDS-PAGE [Mroczek 2017]; x * 63000, SDS-PAGE [Newie 2016]
Molecular weight in Homo sapiens: 50000 Da (x * 50000, Mg2+-activated, denaturing gel electrophoresis) [Edmonds 1982]; 58000 Da (Mg2+-activated enzyme, sedimentation analysis) [Edmonds 1982]; 63000 Da (Mn2+-activated, sedimentation analysis) [Edmonds 1982]; 75000 Da (x * 75000, Mn2+-activated, denaturing gel electrophoresis) [Edmonds 1982]; 50000 Da (1 * 50000, nuclear Mn2+- and Mg2+-activated enzyme, SDS-PAGE) [Nevins 1977]; 58000 Da (nuclear Mg2+- and Mn2+-stimulated enzyme, glycerol density gradient sedimentation) [Nevins 1977]; 63000 Da (cytoplasmic Mn2+-dependent enzyme, glycerol density gradient sedimentation) [Nevins 1977]; 75000 Da (1 * 75000, cytoplasmic, Mn2+-dependent enzyme, SDS-PAGE) [Nevins 1977]; 50000-60000 Da (enzymes NE PAP I and II, S100 PAP, sucrose density gradient sedimentation) [Ryner 1989]; 50000-60000 Da (gel filtration) [Christofori 1989]; 58000 Da (adenylyltransferase B, glycerol density gradient sedimentation) [Blakesley 1975]; 80000 Da (x * 80000, SDS-PAGE) [Kyriakopoulou 1996]; 82800 Da (x * 83000, SDS-PAGE, x * 82800, deduced from gene sequence) [Topalian 2001]; 83000 Da (x * 83000, SDS-PAGE, x * 82800, deduced from gene sequence) [Topalian 2001]; 94000 Da (x * 94000, SDS-PAGE) [Ogami 2013]
pH optimum in Homo sapiens: 8 (vaccinia virus enzyme, human, cytoplasmic Mn2+-dependent enzyme) [Nevins 1977]; 8.3 (human nuclear Mn2+- and Mg2+-activated enzyme) [Nevins 1977]
pH range in Homo sapiens: 7-9 (active in this range) [Edmonds 1982]
Storage in Homo sapiens: -70°C [Nagaike 2005]
Crystal structure in Homo sapiens: mutant D325A, to 3.1 A resolution. The overall structure of the palm and fingers domains is similar to that in the canonical poly(A) polymerases. The active site is located at the interface between the two domains, with a large pocket that can accommodate the substrates. The structure reveals a domain in the N-terminal region of PAPD1, with a backbone-fold that is similar to that of RNP-type RNA binding domains. This domain, together with a beta-arm insertion in the palm domain, contributes to dimerization of PAPD1. The crystal structure reveals a dimer, formed by the two molecules in the asymmetric unit [Bai 2011]; isoform PAPgamma bound to cordycepin triphosphate (3?dATP) and Ca2+, to 2.8 A resolution. One 3'-dATP and one Ca2+ are present in the active site of each PAP molecule. Strictly conserved catalytic residues Asp112 and Asp114 interact with Ca2+, which also ligates three non-bridging oxygens of the alpha, beta and gamma phosphates of 3'-dATP. PAPgamma closely resembles its PAPalpha ortholog [Yang 2014]
Cloning in Homo sapiens: expression in Escherichia coli [Nagaike 2005]; expressed in COS-1 cells [Tomecki 2004]; the full length hmtPAP open reading frame is cloned [Tomecki 2004]; expression in Xenopus oocyte [Rouhana 2005]; PAPgamma(1-683C), a C-terminally truncated version of full length human PAPgamma with the same catalytic efficiency is expressed in Escherichia coli [Thuresson 2007]; expressed in 293T cells [Rissland 2007]; expressed in Escherichia coli BL21(DE3) pLysS cells [Rissland 2007]; expression in HEK-293 cell [Rammelt 2011]; transfection of HeLa cell [Ogami 2013]; expressed in HEK-293T cells [Shin 2017]; expressed in Escherichia coli Rosetta (DE3) cells [Hu 2020]
Purification in Homo sapiens: overview: purification methods [Edmonds 1982]; 2 forms from nuclear fraction: NE PAPs I and II, one form from cytoplasmic fraction: S100 PAP [Ryner 1989]; partial, HeLa cells infected with vaccinia virus [Brakel 1974]; by BD TALON Resin (zco, clontechClontech) or nickel-nitrilotriacetic acid-agarose (Qiagen) [Nagaike 2005]; native tandem affinity column chromatography [Rissland 2007]; Sepharose column chromatography [Rissland 2007]; Ni-NTA column chromatography and Superdex 200 gel filtration [Hu 2020]
Application in Homo sapiens: medicine (use as prognostic factor for early recurrence and death in breast cancer patients) [Scorilas 2000]; medicine (enzyme is overexpressed in cancers) [Topalian 2001]; medicine (PAP activity is used to measure the effects of anticancer drugs etoposide and cordycepin in two epithelial cancer cell lines, HeLa (human epithelioid cervix carcinoma) and MCF-7 (human breast cancer). MCF-7 is found to express significantly more PAP than the cervical cancer cell line, HeLa. Treatment of HeLa cells with etoposide (0.034 mM) leads to a continuous increase in PAP activity levels during the 2 h of exposure. Important differential modulations in both PAP enzyme activity and isoforms are observed, occurring earlier than chromatin condensation and cleavage, in both epithelial cancer cell lines tested. Treatment of HeLa cells with cordycepin (0.067 mM) leads to a continuous increase in PAP activity and isoform levels after 4 h of exposure. In the case of MCF-7 cells, treatment with 0.067 mM cordycepin leads to a decrease in both PAP II enzyme activity and phosphorylated PAP isoforms after 4 h of exposure. Thus high PAP activity levels in breast cancer cells may be an independent unfavorable prognostic factor contributing to the malignant phenotype of cells. The differentiated modulations of PAP in the two epithelial cancer cell lines correlate to changes in the cell cycle, suggesting that in this case PAP II follows the cell cycle despite the course of apoptosis. Thus in these two epithelial cell lines PAP modulations follow cell cycle progression rather than apoptosis) [Thomadaki 2005]; medicine (the enzyme possesses tumor-suppressing activity and sensitizes breast cancer cells to chemotherapy drugs. In breast cancer patients, high levels of enzyme correlate with an improved prognosis) [Yu 2017]
Names used in Homo sapiens: PAP [Thomadaki 2005, Nagaike 2005, Slomovic 2008, Rissland 2007, Mroczek 2017, Kuchta 2016, Shin 2017, Hu 2020]; polyadenylate polymerase [Thomadaki 2005]; poly(A) polymerase [Nagaike 2005, Tomecki 2004, Rouhana 2005, Rissland 2007, Yu 2017, Mroczek 2017, Kuchta 2016, Shin 2017, Li 2017, Hu 2020, Newie 2016]; poly(A)-polymerase [Slomovic 2008]; PAPgamma [Thuresson 2007, Bresson 2013]; poly(A) polymerase gamma [Thuresson 2007, Yang 2014]; Cid1 (putative cytoplasmic PAP, in addition to having PAP activity, Cid1 possesses substantial poly(U) polymerase activity) [Rissland 2007]; Hs2 (contains two PAP-associated domains and two nucleotidyl transferase motifs) [Rissland 2007]; ZCCHC6 [Rissland 2007]; PapD1 [Bai 2011, Furuya 2018]; germline development 2 [Burns 2011]; GLD2 [Burns 2011]; GLD4 [Burns 2011, Shin 2017]; PapD5 [Rammelt 2011, Newie 2016]; non-canonical poly(A) RNA polymerase PAPD7 [Ogami 2013]; PAPD7 [Ogami 2013]; PAPOLG [Yang 2014, Bresson 2013]; PAPalpha [Bresson 2013]; PAPOLA [Bresson 2013]; Star-PAP [Yu 2017]; MTPAP [Furuya 2018]; RNA poly(A) polymerase [Furuya 2018]; TUTase1 [Furuya 2018]; FAM46C [Mroczek 2017]; FAM46A (isoform) [Kuchta 2016]; FAM46B (isoform) [Kuchta 2016]; FAM46C (isoform) [Kuchta 2016]; FAM46D (isoform) [Kuchta 2016]; PAPalpha (isoform) [Li 2017]; PAPgamma (isoform) [Li 2017]; Star-PAP (isoform) [Li 2017]; TUT1 [Li 2017]; FAM46B [Hu 2020]
KM (mM) in Homo sapiens: 0.00092 (A)15 wild-type, pH 7.5, 37°C [Rammelt 2011]; 0.00319 (A)15 mutant K560E, pH 7.5, 37°C [Rammelt 2011]; 0.00534 (A)15 C-terminal deletion mutant, pH 7.5, 37°C [Rammelt 2011]; 0.0469 ATP mutant K560E, pH 7.5, 37°C [Rammelt 2011]; 0.0636 ATP wild-type, pH 7.5, 37°C [Rammelt 2011]; 0.0643 ATP C-terminal deletion mutant, pH 7.5, 37°C [Rammelt 2011]
kcat (1/s) in Homo sapiens: 0.027 ATP C-terminal deletion mutant, pH 7.5, 37°C [Rammelt 2011]; 0.028 ATP mutant K560E, pH 7.5, 37°C [Rammelt 2011]; 0.097 ATP wild-type, pH 7.5, 37°C [Rammelt 2011]; 0.142 (A)15 mutant K560E, pH 7.5, 37°C [Rammelt 2011]; 0.147 (A)15 C-terminal deletion mutant, pH 7.5, 37°C [Rammelt 2011]; 0.18 (A)15 wild-type, pH 7.5, 37°C [Rammelt 2011]
kcat/KM (1/mM/s) in Homo sapiens: 27.5 (A)15 C-terminal deletion mutant, pH 7.5, 37°C [Rammelt 2011]; 44.4 (A)15 mutant K560E, pH 7.5, 37°C [Rammelt 2011]; 195.7 (A)15 wild-type, pH 7.5, 37°C [Rammelt 2011]

References:
[Edmonds 1982] Edmonds, M. Poly(A) adding enzymes (1982), The Enzymes,3rd Ed. (Boyer,P. D. ,ed. ), 15, 217-244.
[Nevins 1977] Nevins, J.R.; Joklik, W.K. Isolation and partial characterization of the poly(A) polymerases from HeLa cells infected with vaccinia virus (1977), J. Biol. Chem., 252, 6939-6947.
[Ryner 1989] Ryner, L.C.; Takagaki, Y.; Manley, J.L. Multiple forms of poly(A) polymerases purified from HeLa cells function in specific mRNA 3-end formation (1989), Mol. Cell. Biol., 9, 4229-4238.
[Takagaki 1988] Takagaki, Y.; Ryner, L.C.; Manley, J.L. Separation and characterization of a poly(A) polymerase and a cleavage/specificity factor required for pre-mRNA polyadenylation (1988), Cell, 52, 731-742.
[Christofori 1989] Christofori, G.; Keller, W. Poly(A) polymerase purified from HeLa cell nuclear extract is required for both cleavage and polyadenylation of pre-mRNA in vitro (1989), Mol. Cell. Biol., 9, 193-203.
[Blakesley 1975] Blakesley, R.W.; Boezi, J.A. A kinetic and structural characterization of adenosine-5-triphosphate: ribonucleic acid adenylyltransferase from Pseudomonas putida (1975), Biochim. Biophys. Acta, 414, 133-145.
[Brakel 1974] Brakel, C.; Kates, J.R. Poly(A) polymerase from vaccinia virus-infected cells. I. Partial purification and characterization (1974), J. Virol., 14, 715-723.
[Scorilas 2000] Scorilas, A.; Talieri, M.; Ardavanis, A.; Courtis, N.; Dimitriadis, E.; Yotis, J.; Tsiapalis, C.M.; Trangas, T. Polyadenylate polymerase enzymatic activity in mammary tumor cytosols: a new independent prognostic marker in primary breast cancer (2000), Cancer Res., 60, 5427-5433.
[Kyriakopoulou 1996] Kyriakopoulou, C.; Tsiapalis, C.M.; Havredaki, M. Biochemical and immunological identification and enrichment of poly(A) polymerase from human thymus (1996), Mol. Cell. Biochem., 154, 9-16.
[Topalian 2001] Topalian, S.L.; Kaneko, S.; Gonzales, M.I.; Bond, G.L.; Ward, Y.; Manley, J.L. Identification and functional characterization of neo-poly(A) polymerase, an RNA processing enzyme overexpressed in human tumors (2001), Mol. Cell. Biol., 21, 5614-5623.
[Thomadaki 2005] Thomadaki, H.; Tsiapalis, C.M.; Scorilas, A. Polyadenylate polymerase modulations in human epithelioid cervix and breast cancer cell lines, treated with etoposide or cordycepin, follow cell cycle rather than apoptosis induction (2005), Biol. Chem., 386, 471-480.
[Nagaike 2005] Nagaike, T.; Suzuki, T.; Katoh, T.; Ueda, T. Human mitochondrial mRNAs are stabilized with polyadenylation regulated by mitochondria-specific poly(A) polymerase and polynucleotide phosphorylase (2005), J. Biol. Chem., 280, 19721-19727.
[Tomecki 2004] Tomecki, R.; Dmochowska, A.; Gewartowski, K.; Dziembowski, A.; Stepien, P.P. Identification of a novel human nuclear-encoded mitochondrial poly(A) polymerase (2004), Nucleic Acids Res., 32, 6001-6014.
[Rouhana 2005] Rouhana, L.; Wang, L.; Buter, N.; Kwak, J.E.; Schiltz, C.A.; Gonzalez, T.; Kelley, A.E.; Landry, C.F.; Wickens, M. Vertebrate GLD2 poly(A) polymerases in the germline and the brain (2005), RNA, 11, 1117-1130.
[Slomovic 2008] Slomovic, S.; Portnoy, V.; Yehudai-Resheff, S.; Bronshtein, E.; Schuster, G. Polynucleotide phosphorylase and the archaeal exosome as poly(A)-polymerases (2008), Biochim. Biophys. Acta, 1779, 247-255.
[Thuresson 2007] Thuresson, A.; Kirsebom, L.A.; Virtanen, A. Inhibition of poly(A) polymerase by aminoglycosides (2007), Biochimie, 89, 1221-1227.
[Rissland 2007] Rissland, O.S.; Mikulasova, A.; Norbury, C.J. Efficient RNA polyuridylation by noncanonical poly(A) polymerases (2007), Mol. Cell. Biol., 27, 3612-3624.
[Bai 2011] Bai, Y.; Srivastava, S.K.; Chang, J.H.; Manley, J.L.; Tong, L. Structural basis for dimerization and activity of human PAPD1, a noncanonical poly(A) polymerase (2011), Mol. Cell, 41, 311-320.
[Burns 2011] Burns, D.M.; DAmbrogio, A.; Nottrott, S.; Richter, J.D. CPEB and two poly(A) polymerases control miR-122 stability and p53 mRNA translation (2011), Nature, 473, 105-108.
[Rammelt 2011] Rammelt, C.; Bilen, B.; Zavolan, M.; Keller, W. PAPD5, a noncanonical poly(A) polymerase with an unusual RNA-binding motif (2011), RNA, 17, 1737-1746.
[Ogami 2013] Ogami, K.; Cho, R.; Hoshino, S. Molecular cloning and characterization of a novel isoform of the non-canonical poly(A) polymerase PAPD7 (2013), Biochem. Biophys. Res. Commun., 432, 135-140.
[Yang 2014] Yang, Q.; Nausch, L.W.; Martin, G.; Keller, W.; Doublie, S. Crystal structure of human poly(A) polymerase gamma reveals a conserved catalytic core for canonical poly(A) polymerases (2014), J. Mol. Biol., 426, 43-50.
[Muniz 2015] Muniz, L.; Davidson, L.; West, S. Poly(A) polymerase and the nuclear poly(A) binding protein, PABPN1, coordinate the splicing and degradation of a subset of human pre-mRNAs (2015), Mol. Cell. Biol., 35, 2218-2230.
[Fiedler 2015] Fiedler, M.; Rossmanith, W.; Wahle, E.; Rammelt, C. Mitochondrial poly(A) polymerase is involved in tRNA repair (2015), Nucleic Acids Res., 43, 9937-9949.
[Bresson 2013] Bresson, S.M.; Conrad, N.K. The human nuclear poly(a)-binding protein promotes RNA hyperadenylation and decay (2013), PLoS Genet., 9, e1003893.
[Yu 2017] Yu, C.; Gong, Y.; Zhou, H.; Wang, M.; Kong, L.; Liu, J.; An, T.; Zhu, H.; Li, Y. Star-PAP, a poly(A) polymerase, functions as a tumor suppressor in an orthotopic human breast cancer model (2017), Cell Death Dis., 8, e2582 .
[Furuya 2018] Furuya, N.; Kakuta, S.; Sumiyoshi, K.; Ando, M.; Nonaka, R.; Suzuki, A.; Kazuno, S.; Saiki, S.; Hattori, N. NDP52 interacts with mitochondrial RNA poly(A) polymerase to promote mitophagy (2018), EMBO Rep., 19, e46363 .
[Mroczek 2017] Mroczek, S.; Chlebowska, J.; Kulinski, T.M.; Gewartowska, O.; Gruchota, J.; Cysewski, D.; Liudkovska, V.; Borsuk, E.; Nowis, D.; Dziembowski, A. The non-canonical poly(A) polymerase FAM46C acts as an onco-suppressor in multiple myeloma (2017), Nat. Commun., 8, 619 .
[Kuchta 2016] Kuchta, K.; Muszewska, A.; Knizewski, L.; Steczkiewicz, K.; Wyrwicz, L.S.; Pawlowski, K.; Rychlewski, L.; Ginalski, K. FAM46 proteins are novel eukaryotic non-canonical poly(A) polymerases (2016), Nucleic Acids Res., 44, 3534-3548 .
[Shin 2017] Shin, J.; Paek, K.; Ivshina, M.; Stackpole, E.; Richter, J. Essential role for non-canonical poly(A) polymerase GLD4 in cytoplasmic polyadenylation and carbohydrate metabolism (2017), Nucleic Acids Res., 45, 6793-6804 .
[Li 2017] Li, W.; Li, W.; Laishram, R.S.; Hoque, M.; Ji, Z.; Tian, B.; Anderson, R.A. Distinct regulation of alternative polyadenylation and gene expression by nuclear poly(A) polymerases (2017), Nucleic Acids Res., 45, 8930-8942 .
[Hu 2020] Hu, J.L.; Liang, H.; Zhang, H.; Yang, M.Z.; Sun, W.; Zhang, P.; Luo, L.; Feng, J.X.; Bai, H.; Liu, F.; Zhang, T.; Yang, J.Y.; Gao, Q.; Long, Y.; Ma, X.Y.; Chen, Y.; Zhong, Q.; Yu, B.; Liao, S.; Wang, Y.; Zhao, Y.; Zeng, M.S.; Cao, N.; Wang, J.; Chen, W.; Yang, H.T.; Gao, S. FAM46B is a prokaryotic-like cytoplasmic poly(A) polymerase essential in human embryonic stem cells (2020), Nucleic Acids Res., 48, 2733-2748 .
[Newie 2016] Newie, I.; Sokilde, R.; Persson, H.; Jacomasso, T.; Gorbatenko, A.; Borg, A.; de Hoon, M.; Pedersen, S.F.; Rovira, C. HER2-encoded mir-4728 forms a receptor-independent circuit with miR-21-5p through the non-canonical poly(A) polymerase PAPD5 (2016), Sci. Rep., 6, 35664 .